Reaction: H2O + Ile-p-nitroanilide <-> 4-Nitroaniline + Isoleucine (SABIO-RK)

Aspergillus oryzae: Aminopeptidases (EC 3.4.11).
  - Ile-p-nitroanilide + H2O => 4-Nitroaniline + Isoleucine; recombinant; pH 7.5, 21 °C; kcat/Km(Ile-p-nitroanilide) 3.333 M^-1 s^-1, Km(Ile-p-nitroanilide) 0.051 M, kcat 0.1833 s^-1